CB2R signaling pathways
From Synaptic Plasticity to Neurotoxicity: Endocannabinoid Influence on Addiction and Neurodegeneration. Balapal S. Basavarajappa, et al. Int J Mol Sci. 2025 Dec;26(23). PMC12692213, F2

Schematic representation of CB2R signaling pathways. Both endogenous and synthetic cannabinoids interact with CB2R, a seven-transmembrane GPCR localized predominantly on immune cells, microglia, and, to a lesser extent, neurons [63,66,83,84]. Upon activation, CB2Rs couple primarily to Gi/o proteins, leading to inhibition of AC and a consequent reduction in intracellular cAMP levels. This attenuates PKA activity, thereby modulating downstream phosphorylation events that regulate cellular excitability, immune signaling, and gene transcription. CB2R activation also recruits multiple intracellular signaling cascades, including the MAPK pathways—ERK1/2 and p38 MAPK, and the PI3K/AKT pathway. These pathways contribute to cell survival, proliferation, and differentiation, and play critical roles in regulating neuroinflammation and neuroprotection. In immune and glial cells, CB2R-mediated signaling can modulate cytokine production, inhibit pro-inflammatory responses, and promote anti-inflammatory or restorative phenotypes. Additionally, CB2R activation has been linked to the de novo synthesis of ceramide, a bioactive lipid that serves as a second messenger in pathways governing apoptosis, oxidative stress responses, and cell cycle arrest [63,76,85,86,87,88,89,90,91,92]. CB2R signaling exerts broad regulatory effects on immune and neuronal function through these combined mechanisms. Stimulatory effects are indicated by arrows (→) and inhibitory effects by blunt-ended lines (⊥). Activation of CB2Rs signaling modulates presynaptic neurotransmitter release and influences synaptic function (dampens excitatory or inhibitory transmission), thereby shaping circuit activity and associated behavior. CB2R, Cannabinoid Receptor 2; GPCR, G protein-coupled receptor; AC, adenylate cyclase; PKA, protein kinase A; MAPK, mitogen-activated protein kinase; ERK, extracellular signal-regulated kinases; p38 MAPK, p38 mitogen-activated protein kinase; PI3K, phosphoinositide 3-kinase; AKT, protein kinase B (Figure was created with BioRender.com)
